Reaction: (2E,11Z)-octadecadienoyl-CoA (MNXM1101925) + a reduced electron-transfer flavoprotein (MNXM2229) = an oxidized electron-transfer flavoprotein (MNXM53428) + (11Z)-octadecenoyl-CoA (MNXM728520)
Not balanced or not checked.
Compounds:
- (2E,11Z)-octadecadienoyl-CoA (MNXM1101925; chebi:76558), C39H62N7O17P3S, charge -4, SMILES CCCCCC/C=C\CCCCCCC/C=C/C(=O)SCCNC(=O)CCNC(=O)[C@H](O)C(C)(C)COP(=O)([O-])OP(=O)([O-])OC[C@H]1O[C@@H](N2C=NC3=C2N=CN=C3N)[C@H](O)[C@@H]1OP(=O)([O-])[O-]
- a reduced electron-transfer flavoprotein (MNXM2229; metacycM:ETF-Reduced), C13H13N4O2*, charge 0, SMILES [*]CN1C2=C(C=C(C)C(C)=C2)NC2=C1NC(=O)NC2=O
- an oxidized electron-transfer flavoprotein (MNXM53428; metacycM:ETF-Oxidized), C13H10N4O2*, charge -1, SMILES [*]CN1C2=CC(C)=C(C)C=C2N=C2C(=O)[N-]C(=O)N=C21
- (11Z)-octadecenoyl-CoA (MNXM728520; chebi:75121), C39H64N7O17P3S, charge -4, SMILES CCCCCC/C=C\CCCCCCCCCC(=O)SCCNC(=O)CCNC(=O)[C@H](O)C(C)(C)COP(=O)([O-])OP(=O)([O-])OC[C@H]1O[C@@H](N2C=NC3=C2N=CN=C3N)[C@H](O)[C@@H]1OP(=O)([O-])[O-]

The same reaction in each source database:
- MetaCyc: cis-vaccenoyl-CoA + an oxidized electron-transfer flavoprotein + H+ => (2E,11Z)-octadec-2,11-enoyl-CoA + a reduced electron-transfer flavoprotein
- ModelSEED: H+ + ETF-Oxidized + (Z)-11-octadecenoic acyl-CoA = ETF-Reduced + (2E,11Z)-octadecenoyl-CoA

Names: long-chain-acyl-CoA dehydrogenase
EC numbers: 1.3.8.-; 1.3.8.8 (long-chain-acyl-CoA dehydrogenase)
Source identifiers: MetaCyc RXN-17784, ModelSEED rxn40677
MetaNetX MNXR140695
